One subsystem of iECDH1ME8569_1439, a genome-scale metabolic model of Escherichia coli DH1: 134 reactions and 53 genes.
The model file names no subsystems; reactions are grouped by the subsystem or pathway that their identifiers have in BiGG, VMH, KEGG or MetaCyc, so a group may be only a fragment of its pathway.

1. 3-oxoacyl-[acyl-carrier-protein] reductase (n-C4:0), EC 1.1.1.100
   Acetoacetyl-ACP + H+ + NADPH <-> (3R)-3-Hydroxyacyl-[acyl-carrier protein] + NADP+  (cytosol)
   Genes: fabG

2. 3-hydroxyacyl-[acyl-carrier-protein] dehydratase (n-C4:0), EC 4.2.1.58
   (3R)-3-Hydroxyacyl-[acyl-carrier protein] -> But-2-enoyl-[acyl-carrier protein] + H2O  (cytosol)
   Genes: fabA or fabZ

3. Enoyl-[acyl-carrier-protein] reductase (NADH) (n-C4:0), EC 2.3.1.-
   But-2-enoyl-[acyl-carrier protein] + H+ + NADH -> Butyryl-ACP (n-C4:0ACP) + NAD+  (cytosol)
   Genes: fabI

4. 3-oxoacyl-[acyl-carrier-protein] synthase (n-C6:0), EC 2.3.1.86
   Butyryl-ACP (n-C4:0ACP) + H+ + Malonyl-[acyl-carrier protein] -> 3-Oxohexanoyl-[acyl-carrier protein] + Acyl carrier protein + CO2  (cytosol)
   Genes: fabF or fabB

5. 3-oxoacyl-[acyl-carrier-protein] reductase (n-C6:0), EC 2.3.1.86, 2.3.1.-, 2.3.1.85, 1.1.1.100
   3-Oxohexanoyl-[acyl-carrier protein] + H+ + NADPH <-> (R)-3-Hydroxyhexanoyl-[acyl-carrier protein] + NADP+  (cytosol)
   Genes: fabG

6. 3-hydroxyacyl-[acyl-carrier-protein] dehydratase (n-C6:0), EC 2.3.1.85, 4.2.1.58, 2.3.1.86, 4.2.1.59, 2.3.1.-
   (R)-3-Hydroxyhexanoyl-[acyl-carrier protein] -> H2O + Trans-Hex-2-enoyl-[acyl-carrier protein]  (cytosol)
   Genes: fabA or fabZ

7. Enoyl-[acyl-carrier-protein] reductase (NADH) (n-C6:0), EC 2.3.1.-
   H+ + NADH + Trans-Hex-2-enoyl-[acyl-carrier protein] -> Hexanoyl-ACP (n-C6:0ACP) + NAD+  (cytosol)
   Genes: fabI

8. 3-oxoacyl-[acyl-carrier-protein] synthase (n-C8:0), EC 2.3.1.86
   H+ + Hexanoyl-ACP (n-C6:0ACP) + Malonyl-[acyl-carrier protein] -> 3-Oxooctanoyl-[acyl-carrier protein] + Acyl carrier protein + CO2  (cytosol)
   Genes: fabB or fabF

9. 3-oxoacyl-[acyl-carrier-protein] reductase (n-C8:0), EC 2.3.1.86, 2.3.1.-, 2.3.1.85, 1.1.1.100
   3-Oxooctanoyl-[acyl-carrier protein] + H+ + NADPH <-> (R)-3-Hydroxyoctanoyl-[acyl-carrier protein] + NADP+  (cytosol)
   Genes: fabG

10. 3-hydroxyacyl-[acyl-carrier-protein] dehydratase (n-C8:0), EC 2.3.1.85, 4.2.1.58, 2.3.1.86, 4.2.1.61, 4.2.1.59, 2.3.1.-
   (R)-3-Hydroxyoctanoyl-[acyl-carrier protein] -> H2O + Trans-Oct-2-enoyl-[acyl-carrier protein]  (cytosol)
   Genes: fabA or fabZ

11. Enoyl-[acyl-carrier-protein] reductase (NADH) (n-C8:0), EC 2.3.1.-
   H+ + NADH + Trans-Oct-2-enoyl-[acyl-carrier protein] -> NAD+ + Octanoyl-ACP (n-C8:0ACP)  (cytosol)
   Genes: fabI

12. 3-oxoacyl-[acyl-carrier-protein] synthase (n-C10:0), EC 2.3.1.86
   H+ + Malonyl-[acyl-carrier protein] + Octanoyl-ACP (n-C8:0ACP) -> 3-Oxodecanoyl-[acyl-carrier protein] + Acyl carrier protein + CO2  (cytosol)
   Genes: fabB or fabF

13. 3-oxoacyl-[acyl-carrier-protein] reductase (n-C10:0), EC 2.3.1.86, 2.3.1.-, 2.3.1.85, 1.1.1.100
   3-Oxodecanoyl-[acyl-carrier protein] + H+ + NADPH <-> (R)-3-Hydroxydecanoyl-[acyl-carrier protein] + NADP+  (cytosol)
   Genes: fabG

14. 3-hydroxyacyl-[acyl-carrier-protein] dehydratase (n-C10:0), EC 2.3.1.85, 4.2.1.58, 4.2.1.60, 2.3.1.86, 4.2.1.61, 4.2.1.59, 2.3.1.-
   (R)-3-Hydroxydecanoyl-[acyl-carrier protein] -> H2O + Trans-Dec-2-enoyl-[acyl-carrier protein]  (cytosol)
   Genes: fabA or fabZ

15. Enoyl-[acyl-carrier-protein] reductase (NADH) (n-C10:0), EC 2.3.1.-
   H+ + NADH + Trans-Dec-2-enoyl-[acyl-carrier protein] -> Decanoyl-ACP (n-C10:0ACP) + NAD+  (cytosol)
   Genes: fabI

16. 3-oxoacyl-[acyl-carrier-protein] synthase (n-C12:0), EC 2.3.1.86
   Decanoyl-ACP (n-C10:0ACP) + H+ + Malonyl-[acyl-carrier protein] -> 3-Oxododecanoyl-[acyl-carrier protein] + Acyl carrier protein + CO2  (cytosol)
   Genes: fabF or fabB

17. 3-oxoacyl-[acyl-carrier-protein] reductase (n-C12:0), EC 2.3.1.86, 2.3.1.-, 2.3.1.85, 1.1.1.100
   3-Oxododecanoyl-[acyl-carrier protein] + H+ + NADPH <-> (R)-3-Hydroxydodecanoyl-[acyl-carrier protein] + NADP+  (cytosol)
   Genes: fabG

18. 3-hydroxyacyl-[acyl-carrier-protein] dehydratase (n-C12:0), EC 2.3.1.85, 4.2.1.58, 4.2.1.60, 2.3.1.86, 4.2.1.61, 4.2.1.59, 2.3.1.-
   (R)-3-Hydroxydodecanoyl-[acyl-carrier protein] -> H2O + Trans-Dodec-2-enoyl-[acyl-carrier protein]  (cytosol)
   Genes: fabZ or fabA

19. Enoyl-[acyl-carrier-protein] reductase (NADH) (n-C12:0), EC 2.3.1.-
   H+ + NADH + Trans-Dodec-2-enoyl-[acyl-carrier protein] -> Dodecanoyl-ACP (n-C12:0ACP) + NAD+  (cytosol)
   Genes: fabI

20. 3-oxoacyl-[acyl-carrier-protein] synthase (n-C14:0), EC 2.3.1.86
   Dodecanoyl-ACP (n-C12:0ACP) + H+ + Malonyl-[acyl-carrier protein] -> 3-Oxotetradecanoyl-[acyl-carrier protein] + Acyl carrier protein + CO2  (cytosol)
   Genes: fabB or fabF

21. 3-oxoacyl-[acyl-carrier-protein] reductase (n-C14:0), EC 2.3.1.86, 2.3.1.-, 2.3.1.85, 1.1.1.100
   3-Oxotetradecanoyl-[acyl-carrier protein] + H+ + NADPH <-> (R)-3-Hydroxytetradecanoyl-[acyl-carrier protein] + NADP+  (cytosol)
   Genes: fabG

22. 3-hydroxyacyl-[acyl-carrier-protein] dehydratase (n-C14:0), EC 2.3.1.85, 2.3.1.86, 4.2.1.61, 4.2.1.59, 2.3.1.-
   (R)-3-Hydroxytetradecanoyl-[acyl-carrier protein] -> H2O + Trans-Tetradec-2-enoyl-[acyl-carrier protein]  (cytosol)
   Genes: fabA or fabZ

23. Enoyl-[acyl-carrier-protein] reductase (NADH) (n-C14:0), EC 2.3.1.-
   H+ + NADH + Trans-Tetradec-2-enoyl-[acyl-carrier protein] -> Myristoyl-ACP (n-C14:0ACP) + NAD+  (cytosol)
   Genes: fabI

24. 3-oxoacyl-[acyl-carrier-protein] synthase (n-C16:0), EC 2.3.1.86
   H+ + Malonyl-[acyl-carrier protein] + Myristoyl-ACP (n-C14:0ACP) -> 3-Oxohexadecanoyl-[acyl-carrier protein] + Acyl carrier protein + CO2  (cytosol)
   Genes: fabB or fabF

25. 3-oxoacyl-[acyl-carrier-protein] reductase (n-C16:0), EC 2.3.1.86, 2.3.1.-, 2.3.1.85, 1.1.1.100
   3-Oxohexadecanoyl-[acyl-carrier protein] + H+ + NADPH <-> R-3-hydroxypalmitoyl-[acyl-carrier protein] + NADP+  (cytosol)
   Genes: fabG

26. 3-hydroxyacyl-[acyl-carrier-protein] dehydratase (n-C16:0), EC 2.3.1.85, 2.3.1.86, 4.2.1.61, 4.2.1.59, 2.3.1.-
   R-3-hydroxypalmitoyl-[acyl-carrier protein] -> H2O + Trans-Hexadec-2-enoyl-[acyl-carrier protein]  (cytosol)
   Genes: fabA or fabZ

27. Enoyl-[acyl-carrier-protein] reductase (NADH) (n-C16:0), EC 1.3.1.9
   H+ + NADH + Trans-Hexadec-2-enoyl-[acyl-carrier protein] -> NAD+ + Palmitoyl-ACP (n-C16:0ACP)  (cytosol)
   Genes: fabI

28. 3-oxoacyl-[acyl-carrier-protein] synthase (n-C18:0), EC 2.3.1.41
   H+ + Malonyl-[acyl-carrier protein] + Palmitoyl-ACP (n-C16:0ACP) -> 3-Oxooctadecanoyl-[acyl-carrier protein] + Acyl carrier protein + CO2  (cytosol)
   Genes: fabF or fabB

29. 3-oxoacyl-[acyl-carrier-protein] reductase (n-C18:0), EC 1.1.1.100
   3-Oxooctadecanoyl-[acyl-carrier protein] + H+ + NADPH <-> (R)-3-Hydroxyoctadecanoyl-[acyl-carrier protein] + NADP+  (cytosol)
   Genes: fabG

30. 3-hydroxyacyl-[acyl-carrier-protein] dehydratase (n-C18:0), EC 4.2.1.61, 4.2.1.-, 2.3.1.-
   (R)-3-Hydroxyoctadecanoyl-[acyl-carrier protein] -> H2O + Trans-octadec-2-enoyl-[acyl-carrier protein]  (cytosol)
   Genes: fabA or fabZ

31. Enoyl-[acyl-carrier-protein] reductase (NADH) (n-C18:0), EC 1.3.1.9
   H+ + NADH + Trans-octadec-2-enoyl-[acyl-carrier protein] -> NAD+ + Octadecanoyl-ACP (n-C18:0ACP)  (cytosol)
   Genes: fabI

32. Enoyl-[acyl-carrier-protein] reductase (NADPH) (n-C18:0), EC 1.3.1.10
   H+ + NADPH + Trans-octadec-2-enoyl-[acyl-carrier protein] -> NADP+ + Octadecanoyl-ACP (n-C18:0ACP)  (cytosol)
   Genes: fabI

33. Acyl-[acyl-carrier-protein] synthetase (n-C14:0), EC 6.2.1.20
   Acyl carrier protein + ATP + Tetradecanoate (n-C14:0) -> AMP + Myristoyl-ACP (n-C14:0ACP) + Diphosphate  (cytosol)
   Genes: aas and acpP

34. Fatty-acyl-ACP hydrolase, EC 3.1.2.14
   H2O + Myristoyl-ACP (n-C14:0ACP) -> Acyl carrier protein + H+ + Tetradecanoate (n-C14:0)  (cytosol)
   Genes: yajB

35. Acyl-[acyl-carrier-protein] synthetase  (n-C14:1), EC 6.2.1.20
   Acyl carrier protein + ATP + Tetradecenoate (n-C14:1) -> AMP + Diphosphate + Cis-tetradec-7-enoyl-[acyl-carrier protein] (n-C14:1)  (cytosol)
   Genes: aas and acpP

36. 3-oxoacyl-[acyl-carrier-protein] synthase (n-C16:1), EC 2.3.1.41
   H+ + Malonyl-[acyl-carrier protein] + Cis-tetradec-7-enoyl-[acyl-carrier protein] (n-C14:1) -> 3-oxo-cis-palm-9-eoyl-[acyl-carrier protein] + Acyl carrier protein + CO2  (cytosol)
   Genes: fabB

37. 3-oxoacyl-[acyl-carrier-protein] reductase (n-C16:1), EC 1.1.1.100
   3-oxo-cis-palm-9-eoyl-[acyl-carrier protein] + H+ + NADPH -> (R)-3-hydroxy-cis-palm-9-eoyl-[acyl-carrier protein] + NADP+  (cytosol)
   Genes: fabG

38. 3-hydroxyacyl-[acyl-carrier-protein] dehydratase (n-C16:1), EC 4.2.1.61
   (R)-3-hydroxy-cis-palm-9-eoyl-[acyl-carrier protein] -> H2O + Trans-3-cis-9-palmitoleoyl-[acyl-carrier protein]  (cytosol)
   Genes: fabZ or fabA

39. Enoyl-[acyl-carrier-protein] reductase (NADH) (n-C16:1), EC 1.3.1.9
   H+ + NADH + Trans-3-cis-9-palmitoleoyl-[acyl-carrier protein] -> Cis-hexadec-9-enoyl-[acyl-carrier protein] (n-C16:1) + NAD+  (cytosol)
   Genes: fabI

40. 3-oxoacyl-[acyl-carrier-protein] synthase (n-C18:1), EC 2.3.1.179
   H+ + Cis-hexadec-9-enoyl-[acyl-carrier protein] (n-C16:1) + Malonyl-[acyl-carrier protein] -> 3-oxo-cis-vacc-11-enoyl-[acyl-carrier protein] + Acyl carrier protein + CO2  (cytosol)
   Genes: fabF

41. 3-oxoacyl-[acyl-carrier-protein] reductase (n-C18:1), EC 1.1.1.100
   3-oxo-cis-vacc-11-enoyl-[acyl-carrier protein] + H+ + NADPH -> (R)-3-hydroxy-cis-vacc-11-enoyl-[acyl-carrier protein] + NADP+  (cytosol)
   Genes: fabG

42. 3-hydroxyacyl-[acyl-carrier-protein] dehydratase (n-C18:1), EC 4.2.1.61
   (R)-3-hydroxy-cis-vacc-11-enoyl-[acyl-carrier protein] -> H2O + Trans-3-cis-11-vacceoyl-[acyl-carrier protein]  (cytosol)
   Genes: fabA or fabZ

43. Enoyl-[acyl-carrier-protein] reductase (NADH) (n-C18:1), EC 1.3.1.9
   H+ + NADH + Trans-3-cis-11-vacceoyl-[acyl-carrier protein] -> NAD+ + Cis-octadec-11-enoyl-[acyl-carrier protein] (n-C18:1)  (cytosol)
   Genes: fabI

44. Enoyl-[acyl-carrier-protein] reductase (NADPH) (n-C18:1), EC 1.3.1.10
   H+ + NADPH + Trans-3-cis-11-vacceoyl-[acyl-carrier protein] -> NADP+ + Cis-octadec-11-enoyl-[acyl-carrier protein] (n-C18:1)  (cytosol)
   Genes: fabI

45. Acyl-[acyl-carrier-protein] synthetase  (n-C16:0), EC 6.2.1.20
   Acyl carrier protein + ATP + Hexadecanoate (n-C16:0) -> AMP + Palmitoyl-ACP (n-C16:0ACP) + Diphosphate  (cytosol)
   Genes: aas and acpP

46. Fatty-acyl-ACP hydrolase, EC 3.1.2.14
   H2O + Palmitoyl-ACP (n-C16:0ACP) -> Acyl carrier protein + H+ + Hexadecanoate (n-C16:0)  (cytosol)
   Genes: yajB

47. Acyl-[acyl-carrier-protein] synthetase  (n-C16:1)
   Acyl carrier protein + ATP + Hexadecenoate (n-C16:1) -> AMP + Cis-hexadec-9-enoyl-[acyl-carrier protein] (n-C16:1) + Diphosphate  (cytosol)
   Genes: aas and acpP

48. Fatty-acyl-ACP hydrolase, EC 3.1.2.14
   H2O + Cis-hexadec-9-enoyl-[acyl-carrier protein] (n-C16:1) -> Acyl carrier protein + H+ + Hexadecenoate (n-C16:1)  (cytosol)
   Genes: yajB

49. Acyl-[acyl-carrier-protein] synthetase  (n-C18:1)
   Acyl carrier protein + ATP + Octadecenoate (n-C18:1) -> AMP + Cis-octadec-11-enoyl-[acyl-carrier protein] (n-C18:1) + Diphosphate  (cytosol)
   Genes: aas and acpP

50. Acyl-[acyl-carrier-protein] synthetase  (n-C18:0), EC 6.2.1.20
   Acyl carrier protein + ATP + Octadecanoate (n-C18:0) -> AMP + Octadecanoyl-ACP (n-C18:0ACP) + Diphosphate  (cytosol)
   Genes: aas and acpP

51. Acyl-[acyl-carrier-protein] synthetase  (n-C12:0), EC 6.2.1.
   Acyl carrier protein + ATP + Dodecanoate (n-C12:0) -> AMP + Dodecanoyl-ACP (n-C12:0ACP) + Diphosphate  (cytosol)
   Genes: aas and acpP

52. Fatty-acyl-ACP hydrolase, EC 3.1.2.21
   Dodecanoyl-ACP (n-C12:0ACP) + H2O -> Acyl carrier protein + Dodecanoate (n-C12:0) + H+  (cytosol)
   Genes: yajB

53. Acyl-[acyl-carrier-protein] synthetase  (n-C10:0), EC 6.2.1.20
   Acyl carrier protein + ATP + Decanoate (n-C10:0) -> AMP + Decanoyl-ACP (n-C10:0ACP) + Diphosphate  (cytosol)
   Genes: aas and acpP

54. Fatty-acyl-ACP hydrolase, EC 3.1.2.21
   Decanoyl-ACP (n-C10:0ACP) + H2O -> Acyl carrier protein + Decanoate (n-C10:0) + H+  (cytosol)
   Genes: yajB

55. Acyl-[acyl-carrier-protein] synthetase  (n-C8:0), EC 6.2.1.
   Acyl carrier protein + ATP + Octanoate (n-C8:0) -> AMP + Octanoyl-ACP (n-C8:0ACP) + Diphosphate  (cytosol)
   Genes: aas and acpP

56. Fatty-acyl-ACP hydrolase, EC 3.1.2.21
   H2O + Octanoyl-ACP (n-C8:0ACP) -> Acyl carrier protein + H+ + Octanoate (n-C8:0)  (cytosol)
   Genes: yajB

57. Enoyl-[acyl-carrier-protein] reductase (NADPH) (n-C16:1), EC 1.3.1.10
   H+ + NADPH + Trans-3-cis-9-palmitoleoyl-[acyl-carrier protein] -> Cis-hexadec-9-enoyl-[acyl-carrier protein] (n-C16:1) + NADP+  (cytosol)
   Genes: fabI

58. Fatty-acyl-ACP hydrolase, EC 3.1.2.14
   H2O + Cis-tetradec-7-enoyl-[acyl-carrier protein] (n-C14:1) -> Acyl carrier protein + H+ + Tetradecenoate (n-C14:1)  (cytosol)
   Genes: yajB

59. Enoyl-[acyl-carrier-protein] reductase (NADPH) (n-C16:0), EC 1.3.1.10
   H+ + NADPH + Trans-Hexadec-2-enoyl-[acyl-carrier protein] -> NADP+ + Palmitoyl-ACP (n-C16:0ACP)  (cytosol)
   Genes: fabI

60. Enoyl-[acyl-carrier-protein] reductase (NADPH) (n-C14:0), EC 2.3.1.86
   H+ + NADPH + Trans-Tetradec-2-enoyl-[acyl-carrier protein] -> Myristoyl-ACP (n-C14:0ACP) + NADP+  (cytosol)
   Genes: fabI

61. Enoyl-[acyl-carrier-protein] reductase (NADPH) (n-C12:0), EC 2.3.1.86
   H+ + NADPH + Trans-Dodec-2-enoyl-[acyl-carrier protein] -> Dodecanoyl-ACP (n-C12:0ACP) + NADP+  (cytosol)
   Genes: fabI

62. Enoyl-[acyl-carrier-protein] reductase (NADPH) (n-C10:0), EC 2.3.1.86
   H+ + NADPH + Trans-Dec-2-enoyl-[acyl-carrier protein] -> Decanoyl-ACP (n-C10:0ACP) + NADP+  (cytosol)
   Genes: fabI

63. Trans-2-decenoyl-ACP isomerase
   Trans-Dec-2-enoyl-[acyl-carrier protein] <-> Cis-dec-3-enoyl-[acyl-carrier protein] (n-C10:1)  (cytosol)
   Genes: fabA

64. 3-oxoacyl-[acyl-carrier-protein] synthase (n-C12:1), EC 2.3.1.41
   Cis-dec-3-enoyl-[acyl-carrier protein] (n-C10:1) + H+ + Malonyl-[acyl-carrier protein] -> 3-oxo-cis-dodec-5-enoyl-[acyl-carrier protein] + Acyl carrier protein + CO2  (cytosol)
   Genes: fabB

65. 3-oxoacyl-[acyl-carrier-protein] reductase (n-C12:1), EC 1.1.1.100
   3-oxo-cis-dodec-5-enoyl-[acyl-carrier protein] + H+ + NADPH -> (R)-3-hydroxy-cis-dodec-5-enoyl-[acyl-carrier protein] + NADP+  (cytosol)
   Genes: fabG

66. 3-hydroxyacyl-[acyl-carrier-protein] dehydratase (n-C12:1), EC 4.2.1.61
   (R)-3-hydroxy-cis-dodec-5-enoyl-[acyl-carrier protein] -> H2O + Trans-3-cis-5-dodecenoyl-[acyl-carrier protein]  (cytosol)
   Genes: fabZ or fabA

67. Enoyl-[acyl-carrier-protein] reductase (NADH) (n-C12:1), EC 1.3.1.9
   H+ + NADH + Trans-3-cis-5-dodecenoyl-[acyl-carrier protein] -> Cis-dodec-5-enoyl-[acyl-carrier protein] (n-C12:1) + NAD+  (cytosol)
   Genes: fabI

68. 3-oxoacyl-[acyl-carrier-protein] synthase (n-C14:1), EC 2.3.1.41
   Cis-dodec-5-enoyl-[acyl-carrier protein] (n-C12:1) + H+ + Malonyl-[acyl-carrier protein] -> 3-oxo-cis-myristol-7-eoyl-[acyl-carrier protein] + Acyl carrier protein + CO2  (cytosol)
   Genes: fabB

69. 3-oxoacyl-[acyl-carrier-protein] reductase (n-C14:1), EC 1.1.1.100
   3-oxo-cis-myristol-7-eoyl-[acyl-carrier protein] + H+ + NADPH -> (R)-3-hydroxy-cis-myristol-7-eoyl-[acyl-carrier protein] + NADP+  (cytosol)
   Genes: fabG

70. 3-hydroxyacyl-[acyl-carrier-protein] dehydratase (n-C14:1), EC 4.2.1.61
   (R)-3-hydroxy-cis-myristol-7-eoyl-[acyl-carrier protein] -> H2O + Trans-3-cis-7-myristoleoyl-[acyl-carrier protein]  (cytosol)
   Genes: fabA or fabZ

71. Enoyl-[acyl-carrier-protein] reductase (NADH) (n-C14:1), EC 1.3.1.9
   H+ + NADH + Trans-3-cis-7-myristoleoyl-[acyl-carrier protein] -> NAD+ + Cis-tetradec-7-enoyl-[acyl-carrier protein] (n-C14:1)  (cytosol)
   Genes: fabI

72. Enoyl-[acyl-carrier-protein] reductase (NADPH) (n-C14:1), EC 1.3.1.10
   H+ + NADPH + Trans-3-cis-7-myristoleoyl-[acyl-carrier protein] -> NADP+ + Cis-tetradec-7-enoyl-[acyl-carrier protein] (n-C14:1)  (cytosol)
   Genes: fabI

73. Enoyl-[acyl-carrier-protein] reductase (NADPH) (n-C12:1), EC 1.3.1.10
   H+ + NADPH + Trans-3-cis-5-dodecenoyl-[acyl-carrier protein] -> Cis-dodec-5-enoyl-[acyl-carrier protein] (n-C12:1) + NADP+  (cytosol)
   Genes: fabI

74. Enoyl-[acyl-carrier-protein] reductase (NADPH) (n-C8:0), EC 2.3.1.86
   H+ + NADPH + Trans-Oct-2-enoyl-[acyl-carrier protein] -> NADP+ + Octanoyl-ACP (n-C8:0ACP)  (cytosol)
   Genes: fabI

75. Enoyl-[acyl-carrier-protein] reductase (NADPH) (n-C6:0), EC 2.3.1.86
   H+ + NADPH + Trans-Hex-2-enoyl-[acyl-carrier protein] -> Hexanoyl-ACP (n-C6:0ACP) + NADP+  (cytosol)
   Genes: fabI

76. Enoyl-[acyl-carrier-protein] reductase (NADPH) (n-C4:0), EC 2.3.1.86
   But-2-enoyl-[acyl-carrier protein] + H+ + NADPH -> Butyryl-ACP (n-C4:0ACP) + NADP+  (cytosol)
   Genes: fabI

77. D-alanine-D-alanine ligase (reversible), EC 6.3.2.4
   2 D-Alanine + ATP <-> ADP + D-Alanyl-D-alanine + H+ + Phosphate  (cytosol)
   Genes: ddl or ddlB

78. UDP-N-acetylmuramoyl-L-alanyl-D-glutamyl-meso-2,6-diaminopimeloyl-D-alanyl-D-alanine synthetase, EC 6.3.2.10
   D-Alanyl-D-alanine + ATP + UDP-N-acetylmuramoyl-L-alanyl-D-gamma-glutamyl-meso-2,6-diaminopimelate -> ADP + H+ + Phosphate + UDP-N-acetylmuramoyl-L-alanyl-D-glutamyl-meso-2,6-diaminopimeloyl-D-alanyl-D-alanine  (cytosol)
   Genes: murF

79. Phospho-N-acetylmuramoyl-pentapeptide-transferase (meso-2,6-diaminopimelate), EC 2.7.8.13
   Undecaprenyl phosphate + UDP-N-acetylmuramoyl-L-alanyl-D-glutamyl-meso-2,6-diaminopimeloyl-D-alanyl-D-alanine -> Undecaprenyl-diphospho-N-acetylmuramoyl-L-alanyl-D-glutamyl-meso-2,6-diaminopimeloyl-D-alanyl-D-alanine + UMP  (cytosol)
   Genes: mraY

80. UDP-N-acetylglucosamine-N-acetylmuramyl-(pentapeptide)pyrophosphoryl-undecaprenol N-acetylglucosamine transferase, EC 2.4.1.227
   UDP-N-acetyl-D-glucosamine + Undecaprenyl-diphospho-N-acetylmuramoyl-L-alanyl-D-glutamyl-meso-2,6-diaminopimeloyl-D-alanyl-D-alanine -> H+ + Undecaprenyl-diphospho-N-acetylmuramoyl-(N-acetylglucosamine)-L-ala-D-glu-meso-2,6-diaminopimeloyl-D-ala-D-ala + UDP  (cytosol)
   Genes: murG

81. Ethanolamine ammonia-lyase, EC 4.3.1.7
   Ethanolamine -> Acetaldehyde + Ammonium  (cytosol)
   Genes: eutC and eutB

82. Fatty-acid-CoA ligase (decanoate transport via vectoral Co-A coupling)
   ATP [cytosol] + CoA [cytosol] + Decanoate (n-C10:0) [periplasm] + H+ [periplasm] -> AMP [cytosol] + Decanoyl-CoA (n-C10:0CoA) [cytosol] + H+ [cytosol] + Diphosphate [cytosol]
   Genes: fadD or ydiD

83. Fatty-acid-CoA thioesterase (decanoate), EC 3.1.2.2
   Decanoyl-CoA (n-C10:0CoA) + H2O -> CoA + Decanoate (n-C10:0) + H+  (cytosol)
   Genes: tesB

84. Fatty-acid-CoA ligase (dodecanoate transport via vectoral Co-A coupling)
   ATP [cytosol] + CoA [cytosol] + Dodecanoate (n-C12:0) [periplasm] + H+ [periplasm] -> AMP [cytosol] + Dodecanoyl-CoA (n-C12:0CoA) [cytosol] + H+ [cytosol] + Diphosphate [cytosol]
   Genes: ydiD or fadD

85. Fatty-acid-CoA thioesterase (dodecanoate), EC 3.1.2.2
   Dodecanoyl-CoA (n-C12:0CoA) + H2O -> CoA + Dodecanoate (n-C12:0) + H+  (cytosol)
   Genes: tesB

86. Fatty-acid-CoA ligase (tetradecanoate transport via vectoral Co-A coupling)
   ATP [cytosol] + CoA [cytosol] + H+ [periplasm] + Tetradecanoate (n-C14:0) [periplasm] -> AMP [cytosol] + H+ [cytosol] + Diphosphate [cytosol] + Tetradecanoyl-CoA (n-C14:0CoA) [cytosol]
   Genes: ydiD or fadD

87. Fatty-acid-CoA thioesterase (tetradecanoate), EC 3.1.2.2
   H2O + Tetradecanoyl-CoA (n-C14:0CoA) -> CoA + H+ + Tetradecanoate (n-C14:0)  (cytosol)
   Genes: tesB

88. Fatty-acid-CoA ligase (tetradecenoate transport via vectoral Co-A coupling)
   ATP [cytosol] + CoA [cytosol] + H+ [periplasm] + Tetradecenoate (n-C14:1) [periplasm] -> AMP [cytosol] + H+ [cytosol] + Diphosphate [cytosol] + Tetradecenoyl-CoA (n-C14:1CoA) [cytosol]
   Genes: ydiD or fadD

89. Fatty-acid-CoA thioesterase (tetradecenoate)
   H2O + Tetradecenoyl-CoA (n-C14:1CoA) -> CoA + H+ + Tetradecenoate (n-C14:1)  (cytosol)
   Genes: tesB

90. Fatty-acid-CoA ligase (hexadecanoate transport via vectoral Co-A coupling)
   ATP [cytosol] + CoA [cytosol] + H+ [periplasm] + Hexadecanoate (n-C16:0) [periplasm] -> AMP [cytosol] + H+ [cytosol] + Palmitoyl-CoA (n-C16:0CoA) [cytosol] + Diphosphate [cytosol]
   Genes: ydiD or fadD

91. Fatty-acid-CoA thioesterase (hexadecanoate), EC 3.1.2.22, 3.1.2.2
   H2O + Palmitoyl-CoA (n-C16:0CoA) -> CoA + H+ + Hexadecanoate (n-C16:0)  (cytosol)
   Genes: tesB

92. Fatty-acid-CoA ligase (hexadecenoate transport via vectoral Co-A coupling)
   ATP [cytosol] + CoA [cytosol] + H+ [periplasm] + Hexadecenoate (n-C16:1) [periplasm] -> AMP [cytosol] + H+ [cytosol] + Hexadecenoyl-CoA (n-C16:1CoA) [cytosol] + Diphosphate [cytosol]
   Genes: fadD or ydiD

93. Fatty-acid-CoA thioesterase (hexadecenoate)
   H2O + Hexadecenoyl-CoA (n-C16:1CoA) -> CoA + H+ + Hexadecenoate (n-C16:1)  (cytosol)
   Genes: tesB

94. Fatty-acid-CoA ligase (octadecanoate transport via vectoral Co-A coupling)
   ATP [cytosol] + CoA [cytosol] + H+ [periplasm] + Octadecanoate (n-C18:0) [periplasm] -> AMP [cytosol] + H+ [cytosol] + Diphosphate [cytosol] + Stearoyl-CoA (n-C18:0CoA) [cytosol]
   Genes: ydiD or fadD

95. Fatty-acid-CoA thioesterase (octadecanoate), EC 3.1.2.2
   H2O + Stearoyl-CoA (n-C18:0CoA) -> CoA + H+ + Octadecanoate (n-C18:0)  (cytosol)
   Genes: tesB

96. Fatty-acid-CoA ligase (octadecenoate transport via vectoral Co-A coupling)
   ATP [cytosol] + CoA [cytosol] + H+ [periplasm] + Octadecenoate (n-C18:1) [periplasm] -> AMP [cytosol] + H+ [cytosol] + Octadecenoyl-CoA (n-C18:1CoA) [cytosol] + Diphosphate [cytosol]
   Genes: fadD or ydiD

97. Fatty-acid-CoA thioesterase (octadecenoate)
   H2O + Octadecenoyl-CoA (n-C18:1CoA) -> CoA + H+ + Octadecenoate (n-C18:1)  (cytosol)
   Genes: tesB

98. Fatty-acid-CoA ligase (hexanoate transport via vectoral Co-A coupling)
   ATP [cytosol] + CoA [cytosol] + H+ [periplasm] + Hexanoate (n-C6:0) [periplasm] -> AMP [cytosol] + H+ [cytosol] + Hexanoyl-CoA (n-C6:0CoA) [cytosol] + Diphosphate [cytosol]
   Genes: fadD or ydiD

99. Fatty-acid-CoA thioesterase (hexanoate)
   H2O + Hexanoyl-CoA (n-C6:0CoA) -> CoA + H+ + Hexanoate (n-C6:0)  (cytosol)
   Genes: tesB

100. Fatty-acid-CoA ligase (octanoate transport via vectoral Co-A coupling)
   ATP [cytosol] + CoA [cytosol] + H+ [periplasm] + Octanoate (n-C8:0) [periplasm] -> AMP [cytosol] + H+ [cytosol] + Octanoyl-CoA (n-C8:0CoA) [cytosol] + Diphosphate [cytosol]
   Genes: fadD or ydiD

101. Fatty-acid-CoA thioesterase (octanoate)
   H2O + Octanoyl-CoA (n-C8:0CoA) -> CoA + H+ + Octanoate (n-C8:0)  (cytosol)
   Genes: tesB

102. Glucosamine-1-phosphate N-acetyltransferase, EC 2.3.1.4, 2.3.1.157
   Acetyl-CoA + D-Glucosamine 1-phosphate -> N-Acetyl-D-glucosamine 1-phosphate + CoA + H+  (cytosol)
   Genes: glmU

103. UDP-N-acetylglucosamine diphosphorylase, EC 2.7.7.23
   N-Acetyl-D-glucosamine 1-phosphate + H+ + UTP -> Diphosphate + UDP-N-acetyl-D-glucosamine  (cytosol)
   Genes: glmU

104. UDP-N-acetylglucosamine:undecaprenylphosphate N-acetylglucosamine -1-phosphate transferase
   UDP-N-acetyl-D-glucosamine + Undecaprenyl phosphate -> UMP + Undecaprenyl diphospho N-acetyl-glucosamine  (cytosol)
   Genes: rfe

105. UDP-N-acetyl-D-mannosaminuronic acid transferase, EC 2.4.1.180
   UDP-N-acetyl-D-mannosaminouronate + Undecaprenyl diphospho N-acetyl-glucosamine -> H+ + UDP + Undecaprenyl-diphospho-N-acetylglucosamine-N-acetylmannosaminuronate  (cytosol)
   Genes: rffM

106. DTDP-N-4-acetamido-4,6-dideoxy-D-galactose transferase, EC 2.4.1.325
   DTDP-4-acetamido-4,6-dideoxy-D-galactose + Undecaprenyl-diphospho-N-acetylglucosamine-N-acetylmannosaminuronate -> DTDP + H+ + Undecaprenyl-diphospho N-acetylglucosamine-N-acetylmannosaminuronate-N-acetamido-4,6-dideoxy-D-galactose  (cytosol)
   Genes: rffT

107. UDP-N-acetylglucosamine 2-epimerase, EC 5.1.3.14
   UDP-N-acetyl-D-glucosamine <-> UDP-N-acetyl-D-mannosamine  (cytosol)
   Genes: rffE

108. UDP-N-acetyl-D-mannosamine oxidoreductase, EC 1.1.1.336
   H2O + 2 NAD+ + UDP-N-acetyl-D-mannosamine -> 3 H+ + 2 NADH + UDP-N-acetyl-D-mannosaminouronate  (cytosol)
   Genes: rffD

109. UDP-N-acetylglucosamine 1-carboxyvinyltransferase, EC 2.5.1.7
   Phosphoenolpyruvate + UDP-N-acetyl-D-glucosamine -> Phosphate + UDP-N-acetyl-3-O-(1-carboxyvinyl)-D-glucosamine  (cytosol)
   Genes: murA

110. UDP-N-acetylenolpyruvoylglucosamine reductase, EC 1.3.1.98
   H+ + NADPH + UDP-N-acetyl-3-O-(1-carboxyvinyl)-D-glucosamine -> NADP+ + UDP-N-acetylmuramate  (cytosol)
   Genes: murB

111. UDP-N-acetylmuramoyl-L-alanine synthetase, EC 6.3.2.8
   L-Alanine + ATP + UDP-N-acetylmuramate -> ADP + H+ + Phosphate + UDP-N-acetylmuramoyl-L-alanine  (cytosol)
   Genes: murC

112. UDP-N-acetylmuramoyl-L-alanyl-D-glutamate synthetase, EC 6.3.2.9
   ATP + D-Glutamate + UDP-N-acetylmuramoyl-L-alanine -> ADP + H+ + Phosphate + UDP-N-acetylmuramoyl-L-alanyl-D-glutamate  (cytosol)
   Genes: murD

113. UDP-N-acetylmuramoyl-L-alanyl-D-glutamyl-meso-2,6-diaminopimelate synthetase, EC 6.3.2.13
   Meso-2,6-Diaminoheptanedioate + ATP + UDP-N-acetylmuramoyl-L-alanyl-D-glutamate -> ADP + H+ + Phosphate + UDP-N-acetylmuramoyl-L-alanyl-D-gamma-glutamyl-meso-2,6-diaminopimelate  (cytosol)
   Genes: murE

114. Glucose-1-phosphate thymidylyltransferase, EC 2.7.7.24
   DTTP + D-Glucose 1-phosphate + H+ -> DTDPglucose + Diphosphate  (cytosol)
   Genes: rfbA or rffH

115. DTDPglucose 4,6-dehydratase, EC 4.2.1.46
   DTDPglucose -> DTDP-4-dehydro-6-deoxy-D-glucose + H2O  (cytosol)
   Genes: rffG or rfbB

116. DTDP-4-amino-4,6-dideoxy-D-glucose transaminase, EC 2.6.1.59
   DTDP-4-dehydro-6-deoxy-D-glucose + L-Glutamate -> 2-Oxoglutarate + DTDP-4-amino-4,6-dideoxy-D-galactose  (cytosol)
   Genes: rffA

117. DTDP-4-amino-4,6-dideoxy-D-glucose acetyltransferase, EC 2.3.1.210
   Acetyl-CoA + DTDP-4-amino-4,6-dideoxy-D-galactose -> CoA + DTDP-4-acetamido-4,6-dideoxy-D-galactose + H+  (cytosol)
   Genes: rffC

118. UTP-glucose-1-phosphate uridylyltransferase (irreversible), EC 2.7.7.9, 2.7.7.64
   D-Glucose 1-phosphate + H+ + UTP -> Diphosphate + UDPglucose  (cytosol)
   Genes: galU

119. UDPglucose 6-dehydrogenase, EC 1.1.1.22
   H2O + 2 NAD+ + UDPglucose -> 3 H+ + 2 NADH + UDP-D-glucuronate  (cytosol)
   Genes: ugd

120. Glutamine-fructose-6-phosphate transaminase, EC 2.6.1.16
   D-Fructose 6-phosphate + L-Glutamine -> D-Glucosamine 6-phosphate + L-Glutamate  (cytosol)
   Genes: glmS

121. Phosphoglucosamine mutase, EC 5.4.2.10
   D-Glucosamine 1-phosphate <-> D-Glucosamine 6-phosphate  (cytosol)
   Genes: glmM

122. Glutamate racemase, EC 5.1.1.3
   D-Glutamate <-> L-Glutamate  (cytosol)
   Genes: murI

123. Myo-inositol 1-phosphatase, EC 3.1.3.25
   H2O + 1D-myo-Inositol 1-phosphate -> Myo-Inositol + Phosphate  (cytosol)
   Genes: suhB

124. Undecaprenyl-diphosphatase
   H2O + Undecaprenyl diphosphate -> H+ + Phosphate + Undecaprenyl phosphate  (cytosol)
   Genes: ybjG or pgpB or bacA

125. Undecaprenyl phosphate 4-amino-4-deoxy L-arabinose synthase
   Undecaprenyl phosphate + Uridine 5''-diphospho-{beta}-4-deoxy-4-amino-L-arabinose -> Undecaprenyl phosphate-4-amino-4-deoxy-L-arabinose + UDP  (cytosol)
   Genes: EcDH1_1404

126. Undecaprenyl-diphosphatase (periplasm)
   H2O + Undecaprenyl diphosphate -> H+ + Phosphate + Undecaprenyl phosphate  (periplasm)
   Genes: pgpB or bacA or ybjG

127. UDPgalactopyranose mutase, EC 5.4.99.9
   UDPgalactose -> UDP-D-galacto-1,4-furanose  (cytosol)
   Genes: glf

128. DTDP-4-dehydrorhamnose reductase, EC 1.1.1.133
   DTDP-4-dehydro-6-deoxy-L-mannose + H+ + NADPH -> DTDP-L-rhamnose + NADP+  (cytosol)
   Genes: rfbD

129. GDP-4-dehydro-6-deoxy-D-mannose epimerase, EC 5
   GDP-4-dehydro-6-deoxy-D-mannose -> GDP-4-oxo-L-fucose  (cytosol)
   Genes: fcl

130. GDP-4-oxo-L-fucose reductase, EC 1.1.1.271
   GDP-4-oxo-L-fucose + H+ + NADPH -> GDP-L-fucose + NADP+  (cytosol)
   Genes: fcl

131. GDP-mannose mannosyl hydrolase
   GDP-D-mannose + H2O -> GDP + H+ + D-Mannose  (cytosol)
   Genes: gmm

132. GDP-mannose phyrophosphatase, EC 3.6.1.-, 3.6.1.21
   GDP-D-mannose + H2O -> GMP + 2 H+ + D-Mannose 1-phosphate  (cytosol)
   Genes: nudK

133. Mannose-1-phosphate guanylyltransferase (GDP), EC 2.7.7.22
   GDP + H+ + D-Mannose 1-phosphate -> GDP-D-mannose + Phosphate  (cytosol)
   Genes: cpsB

134. GDP-D-mannose dehydratase, EC 4.2.1.47
   GDP-D-mannose -> GDP-4-dehydro-6-deoxy-D-mannose + H2O  (cytosol)
   Genes: gmd

Subsystem: Cell Envelope Biosynthesis